CYP4V2 (Cytochrome P450 4V2, Q6ZWL3), Homo sapiens
==================================================

Lipid metabolism enzyme curated in SwissLipids (SLP:000000542). Curated reactions: 5.

1. dodecanoate + O2 + reduced [NADPH—hemoprotein reductase] => 12-hydroxydodecanate + H+ + H2O + oxidized [NADPH—hemoprotein reductase] (RHEA:38948)
2. O2 + H+ + hexadecanoate + NADPH => H2O + 16-hydroxyhexadecanoate + NADP+ (RHEA:40200)
3. H+ + tetradecanoate + NADPH + O2 => NADP+ + 14-hydroxytetradecanoate + H2O (RHEA:40204)
4. reduced-[NADPH--hemoprotein reductase] + (4Z,7Z,10Z,13Z,16Z,19Z)-docosahexaenoate + O2 => H+ + oxidized-[NADPH--hemoprotein reductase] + 22-hydroxy-(4Z,7Z,10Z,13Z,16Z,19Z)-docosahexaenoate + H2O (RHEA:40156)
5. O2 + (5Z,8Z,11Z,14Z,17Z)-eicosapentaenoate + reduced-[NADPH--hemoprotein reductase] => H2O + oxidized-[NADPH--hemoprotein reductase] + 20-hydroxy-(5Z,8Z,11Z,14Z,17Z)-eicosapentaenoate + H+ (RHEA:39792)